A pathway in Danio rerio.

Steps of the pathway (the order is not curated; it follows the arrows of the diagram):
1. IL6R leads to il6st
2. TYK2 leads to TYK2
3. jak2b leads to il6st
4. jak2b leads to jak2b
5. jak2b leads to LOC563639 (shc1)
6. jak2b leads to ptpn11 (ptpn11a)
7. il6st -- il6st
8. il6st leads to erbb2
9. erbb2 leads to erbb2
10. erbb2 leads to LOC563639 (shc1)
11. LOC563639 (shc1) leads to grb2 (grb2b)
12. grb2 (grb2b) leads to ptpn11 (ptpn11a)
13. grb2 (grb2b) leads to LOC564517 (gab2)
14. grb2 (grb2b) leads to gab1
15. ptpn11 (ptpn11a) leads to SOCS3
16. ptpn11 (ptpn11a) leads to LOC564517 (gab2)
17. ptpn11 (ptpn11a) leads to gab1
18. ptpn11 (ptpn11a) -- ptk2bb
19. ptpn11 (ptpn11a) leads to ptk2bb
20. ptpn11 (ptpn11a) leads to stat3
21. gab1 leads to LOC557176 (pik3r1)
22. ptk2bb leads to gab1
23. stat3 leads to pik3r2
24. stat3 leads to stat3
25. stat3 leads to mapk1
26. jak1 leads to btk
27. jak1 leads to jak1
28. jak1 leads to zgc:175287 (tec)
29. jak1 leads to ptpn11 (ptpn11a)
30. zgc:175287 (tec) leads to ptpn11 (ptpn11a)
31. rac1 (rac1a) leads to VAV1
32. LOC569951 (rbbp8nl) leads to LOC569951 (rbbp8nl)
33. PRKCD (prkcda) leads to stat3
34. HRAS (hrasa) leads to pik3r2
35. D leads to BAD (badb)
36. sgk1 leads to sgk1 (dashed line)
37. stat1a leads to stat1a
38. D leads to stat3
39. map3k7 leads to map2k6
40. nlk2 leads to nlk2
41. cebpb leads to cebpb
42. ERBB3 leads to LOC563639 (shc1)
43. D leads to LOC569951 (rbbp8nl)
44. D leads to cdk5
45. cdk5 leads to LOC567833 (maptb)
46. D leads to mapkapk2a
47. mapkapk2a leads to hspb1
48. NFKB1 leads to NFKB1 (dashed line)
49. NFKB1 leads to cebpb
50. map3k7 leads to map3k7 (dashed line)
51. mapk14a leads to mapk14a (dashed line)
52. D leads to mapk14a
53. ep300a leads to stat3
54. D -- il6st
55. D -- D
56. D leads to zgc:175287 (tec)

Also drawn, without a connecting line: PPP2R1A (ppp2r1ba); ppp2r1b (ppp2r1bb); ppp2r2d (ppp2r2ab); LOC100001644 (ppp2r2ba); zgc:56064 (ppp2cab); ppp2cb; zgc:123166 (ppp2r2ca); DKEYP-38B6.1 (ppp2r3a); im:6895423 (ppp2r3b); ppp2r4 (ptpa); ppp2r5a; LOC562282 (ppp2r5b); ppp2r5c (ppp2r5cb); zgc:77529 (ppp2r5d); ppp2r5eb; cdk5r1 (cdk5r1b); stat3; stat1a

Gene products (96): mapk3, stat1a, pxna, rps6kb1b, ppp2r3a, cdk5, fynb, mapk14a, nfkb1, stat3, nlk2, prkcda, lyn, ep300a, map2k2b, mapk8a, map2k4b, pik3r1, ppp2r5b, ppp2r5d, ppp2r2ca, ar, ppp2r5a, hrasa, il6, badb, map3k4, tec, ppp2r5eb, daxx, grb2b, ptpn11a, pik3r2, ppp2cb, LOC792354, ptk2ab, jun, cebpb, casp9, inppl1a, fosab, hdac1, stat5b, eif4eb, maptb, rbbp8nl, ppp2r2ab, eif2a, ppp2r1ba, ppp2r3b, erbb2, mapkapk2a, plcg1, cdk5r1b, eif4ebp1, map3k7, rac1a, cdk9, map2k6, ppp2r2ba, foxo1a, ptk2bb, foxo4, ncoa1, sgk1, stat5a, vav1, il6r, shc1, rb1, il6st, map2k1, hsp90aa1.2, ppp2r5cb, hnf1a, ppp2cab, hspb1, tyk2, crebbpb, ptpa, inpp5d, fes, jak1, cd40, raf1a, gab1, yrk, ppp2r1bb, sos1, gsk3ba, jak2b, gab2, mapk1, foxo3b, btk, rps6ka2

This is the pathway: IL-6 signaling pathway
Danio rerio pathway, WikiPathways WP1322
This pathway was inferred from Homo sapiens pathway WP364(r28142)] with a 81% conversion rate.
Classified as: interleukin-6 signaling pathway

NetPath 18 - IL-6 signaling pathway. NetPath is a collaborative project between PandeyLab at Johns Hopkins University and the Institute of Bioinformatics.

Diagram labels: Accession Number: NetPath 18; Receptor; Ligand; Molecule in the pathway; Proteins in a complex interaction; Enzyme complex; Molecular association; (Protein-Protein interaction); Reactions through unknown mechanisms/molecules; Autophosphorylation; Acetylation; Deacetylation; Glycosylation; Methylation; CY->EN; Demethylation; Early Endosomes; Palmitoylation; Phosphorylation; Dephosphorylation; Proteolytic cleavage; Sumoylation; CY->NU; Desumoylation; Ubiquitination; Deubiquitination; Activation; Inhibition; Complex formation; Recruitment; Control; Translocation; Cytoplasm; Extracellular; Endosome; Endoplasmic reticulum; Golgi apparatus; Mitochondrion; Nucleus; Plasma membrane